XMP biosynthesis via salvage pathway in Pectobacterium atrosepticum (strain SCRI 1043 / ATCC BAA-672) (Erwinia carotovora subsp. atroseptica)

Class: Purine metabolism

Sub-pathway: XMP from xanthine
Step 1 of 1: Xanthine-guanine phosphoribosyltransferase, gene gpt (ECA3466), UniProt Q6D1I0, EC 2.4.2.-, 2.4.2.22
  guanine + 5-phospho-alpha-D-ribose 1-diphosphate => GMP + diphosphate [RHEA:25424]
  xanthine + 5-phospho-alpha-D-ribose 1-diphosphate => XMP + diphosphate [RHEA:10800]
  hypoxanthine + 5-phospho-alpha-D-ribose 1-diphosphate => IMP + diphosphate [RHEA:17973]
  Cofactors: Mg(2+)
  Location: Cell inner membrane; Peripheral membrane protein
  Function: Purine salvage pathway enzyme that catalyzes the transfer of the ribosyl-5-phosphate group from 5-phospho-alpha-D-ribose 1-diphosphate (PRPP) to the N9 position of the 6-oxopurines guanine and xanthine to form the corresponding ribonucleotides GMP (guanosine 5'-monophosphate) and XMP (xanthosine 5'-monophosphate), with the release of PPi. To a lesser extent, also acts on hypoxanthine.
  Evidence for the pathway: by sequence model
